Pentose phosphate pathway in an organism that the file does not name
Subsystem of OptFlux repository model iCyj826, a genome-scale metabolic model of an organism that the file does not name. It holds 16 reactions and 19 genes.
The model file names no subsystems; reactions are grouped by the subsystem or pathway that their identifiers have in BiGG, VMH, KEGG or MetaCyc, so a group may be only a fragment of its pathway.

1. ATP:D-ribose 5-phosphotransferase (rxn00772), EC 2.7.1.15
   ATP + D-Ribose => H+ + ADP + ribose-5-phosphate  (cytosol)
   Genes: Cyan7822_4957

2. ATP:D-ribose-5-phosphate pyrophosphotransferase (rxn00770), EC 2.7.6.1
   ATP + ribose-5-phosphate <=> H+ + AMP + PRPP  (cytosol)
   Genes: Cyan7822_4139

3. D-Ribose-5-phosphate ketol-isomerase (rxn00777), EC 5.3.1.6
   ribose-5-phosphate <=> D-Ribulose5-phosphate  (cytosol)
   Genes: Cyan7822_0018

4. 6-Phospho-D-gluconate:NADP+ 2-oxidoreductase (decarboxylating) (rxn01115), EC 1.1.1.44
   NADP + 6-Phospho-D-gluconate <=> CO2 + NADPH + D-Ribulose5-phosphate  (cytosol)
   Genes: Cyan7822_3017

5. D-Ribulose-5-phosphate 3-epimerase (rxn01116), EC 5.1.3.1
   D-Ribulose5-phosphate <=> D-Xylulose5-phosphate  (cytosol)
   Genes: Cyan7822_0124

6. D-Xylulose 5-phosphate D-glyceraldehyde-3-phosphate-lyase (rxn01187), EC 4.1.2.9
   H+ + Phosphate + D-Xylulose5-phosphate => H2O + Acetylphosphate + Glyceraldehyde3-phosphate  (cytosol)
   Genes: Cyan7822_2283 or Cyan7822_4422

7. Sedoheptulose-7-phosphate:D-glyceraldehyde-3-phosphate (rxn01200), EC 2.2.1.1
   Sedoheptulose7-phosphate + Glyceraldehyde3-phosphate <=> ribose-5-phosphate + D-Xylulose5-phosphate  (cytosol)
   Genes: Cyan7822_1076 or Cyan7822_1962

8. Sedoheptulose-7-phosphate:D-glyceraldehyde-3-phosphate (rxn01333), EC 2.2.1.2
   Sedoheptulose7-phosphate + Glyceraldehyde3-phosphate <=> D-fructose-6-phosphate + D-Erythrose4-phosphate  (cytosol)
   Genes: Cyan7822_3603 or Cyan7822_4172 or Cyan7822_5424

9. 6-Phospho-D-glucono-1,5-lactone lactonohydrolase (rxn01476), EC 3.1.1.31
   H2O + 6-phospho-D-glucono-1-5-lactone => H+ + 6-Phospho-D-gluconate  (cytosol)
   Genes: Cyan7822_0172

10. Deoxyribokinase (rxn01987), EC 2.7.1.15
   ATP + Thyminose => ADP + deoxyribose-5-phosphate  (cytosol)
   Genes: Cyan7822_4957

11. 2-Deoxy-D-ribose-5-phosphate acetaldehyde-lyase (rxn00784), EC 4.1.2.4
   deoxyribose-5-phosphate => Acetaldehyde + Glyceraldehyde3-phosphate  (cytosol)
   Genes: Cyan7822_2200

12. 2-dehydro-3-deoxy-D-gluconate-6-phosphate (rxn03884), EC 4.1.2.14
   2-Keto-3-deoxy-6-phosphogluconate => Pyruvate + Glyceraldehyde3-phosphate  (cytosol)
   Genes: Cyan7822_4299

13. beta-D-Glucose:NADP+ 1-oxoreductase (rxn01109), EC 1.1.1.47
   NADP + beta-D-Glucose => H+ + NADPH + Gluconolactone  (cytosol)
   Genes: Cyan7822_5687 or Cyan7822_6114

14. D-Glucono-1,5-lactone lactonohydrolase (rxn01107), EC 3.1.1.17
   H2O + Gluconolactone => H+ + GLCN  (cytosol)
   Genes: Cyan7822_6104

15. ATP:D-Gluconate 6-phosphotransferase (rxn01275), EC 2.7.1.12
   ATP + GLCN => ADP + 6-Phospho-D-gluconate  (cytosol)
   Genes: Cyan7822_2624

16. beta-D-Glucose:NAD+ 1-oxoreductase (rxn01108), EC 1.1.1.47
   NAD + beta-D-Glucose => NADH + H+ + Gluconolactone  (cytosol)
   Genes: Cyan7822_5687 or Cyan7822_6114

Genes: Cyan7822_4139, Cyan7822_4957, Cyan7822_0018, Cyan7822_2200, Cyan7822_3017, Cyan7822_0124, Cyan7822_2283, Cyan7822_4422, Cyan7822_1076, Cyan7822_1962, Cyan7822_2624, Cyan7822_3603, Cyan7822_4172, Cyan7822_5424, Cyan7822_0172, Cyan7822_4299, Cyan7822_5687, Cyan7822_6114, Cyan7822_6104